superpathway of dimethylsulfone degradation

Source: MetaCyc pathway diagram

Identifier: PWY-6072

Processes:
1. H+ + dimethyl sulfone + NADH => H2O + NAD+ + dimethyl sulfoxide
   catalysed by: dimethylsulfone reductase [cell outer membrane]
2. NADH + dimethyl sulfoxide + H+ => H2O + NAD+ + dimethyl sulfide
   catalysed by: dimethylsulfoxide reductase [cell outer membrane]; NADH-dependent dimethylsulfoxide reductase
3. dimethyl sulfide + NADH + O2 + H+ => NAD+ + H2O + methanethiol + formaldehyde
   catalysed by: NADH-dependent dimethylsulfide monooxygenase (DmoB, DmoA) (needs or is activated by Mg2+, Fe2+) (inhibited by Pb2+, umbelliferone, 8-anilinonaphthalenesulfonate, Hg2+, Cd2+)
4. O2 + H2O + methanethiol => formaldehyde + hydrogen sulfide + hydrogen peroxide
   catalysed by: methanthiol oxidase (inhibited by hydrogen sulfide)
